Causal activity model. Organism: Danio rerio.

1. N-sulfoglucosamine sulfohydrolase activity, enabled by sgsh [PMID 34073041]
   part of: heparan sulfate proteoglycan catabolic process [PMID 34073041]

2. activity of sgsh [PMID 34073041]
   is causally upstream of or within microglial cell activation [PMID 34073041]

3. activity of sgsh [PMID 34073041]
   is causally upstream of or within locomotory behavior [PMID 34073041]

4. activity of sgsh [PMID 34073041]
   is causally upstream of or within thigmotaxis [PMID 34073041]

Gene products: sgsh

Model: Microglial cell activation enabled by sgsh Drer